poliovirus
Organism: Homo sapiens
Source: Almen2009, functional category of intercellular communication
Parent category: receptor

Members (4):
NECTIN1, NECTIN2, NECTIN4, PVR